Pathway: nitric oxide reduction
Organism: Escherichia coli (strain 55989 / EAEC)

Class: Nitrogen metabolism

Member: Anaerobic nitric oxide reductase transcription regulator NorR, gene norR (EC55989_2971), UniProt B7LEC0
  Function: Required for the expression of anaerobic nitric oxide (NO) reductase, acts as a transcriptional activator for at least the norVW operon. Activation also requires sigma-54.
  Evidence for the pathway: by sequence model
Member: Nitric oxide reductase FlRd-NAD(+) reductase, gene norW (EC55989_2973), UniProt B7LEC2, EC 1.18.1.-
  2 reduced [nitric oxide reductase rubredoxin domain] + NAD(+) + H(+) = 2 oxidized [nitric oxide reductase rubredoxin domain] + NADH [RHEA:42960]
  Cofactors: FAD
  Location: Cytoplasm
  Function: One of at least two accessory proteins for anaerobic nitric oxide (NO) reductase. Reduces the rubredoxin moiety of NO reductase.
  Evidence for the pathway: by sequence model
